Aldehydes-Or-Ketones (cpd22320) in ModelSEED biochemistry

Synonyms: aldehyde or ketone; an aldehyde or ketone

MetaCyc Aldehydes-Or-Ketones

Formed in:
- H2O + O2 + Nitroalkanes <=> H2O2 + H+ + Nitrite + Aldehydes-Or-Ketones (rxn21341, EC 1.7.3.1)
- NAD + Alcohols <=> NADH + H+ + Aldehydes-Or-Ketones (rxn27699, EC 1.1.1.1)